Complex: BDKRB2-DRD2 complex
Species: Homo sapiens
Database: CORUM
Description: Colocalization of the bradykinin 2 receptor (B2R) and the dopamine D2 (D2R) receptor in cell membrane was modified by treatment with bradykinin (BK) and sumanirole (SUM), specific agonists with high binding affinity to B2R and D2R, respectively (PMID: 28757212).
Functions: G protein-coupled receptor signaling pathway; phospholipase C-activating G protein-coupled receptor signaling pathway; G protein-coupled dopamine receptor signaling pathway; regulation of nitric oxide biosynthetic process; calcium ion homeostasis; adenylate cyclase-activating G protein-coupled cAMP receptor signaling pathway
Cell line: HEK293 cells
Purification: fluorescent resonance energy transfer
Reference: PMID 28757212

Subunits (2):
- BDKRB2 (bradykinin receptor B2): B2 bradykinin receptor
- DRD2 (dopamine receptor D2): D(2) dopamine receptor
